MNXR159325: 2-lysophosphatidylcholine O-acyl transferase (16:0/16:0)

Reaction: 1-16:0-2-lysophosphatidylcholine (MNXM1091649) + hexadecanoyl-CoA (MNXM1106160) = Phosphatidylcholine(16:0/16:0) (MNXM1093717) + CoA (MNXM727276)
Not balanced or not checked.
Compounds:
- 1-16:0-2-lysophosphatidylcholine (MNXM1091649; biggM:1agpc160)
- hexadecanoyl-CoA (MNXM1106160; chebi:57379), C37H62N7O17P3S, charge -4, SMILES CCCCCCCCCCCCCCCC(=O)SCCNC(=O)CCNC(=O)[C@H](O)C(C)(C)COP(=O)([O-])OP(=O)([O-])OC[C@H]1O[C@@H](N2C=NC3=C2N=CN=C3N)[C@H](O)[C@@H]1OP(=O)([O-])[O-]
- Phosphatidylcholine(16:0/16:0) (MNXM1093717; biggM:pc160)
- CoA (MNXM727276; chebi:57287), C21H32N7O16P3S, charge -4, SMILES CC(C)(COP(=O)([O-])OP(=O)([O-])OC[C@H]1O[C@@H](N2C=NC3=C2N=CN=C3N)[C@H](O)[C@@H]1OP(=O)([O-])[O-])[C@@H](O)C(=O)NCCC(=O)NCCS

The same reaction in each source database:
- BiGG LPCAT_PALM_PALM_sn2_c (2-lysophosphatidylcholine O-acyl transferase (16:0/16:0)): Coenzyme A + Phosphatidylcholine(16:0/16:0) = Palmitoyl-CoA (n-C16:0CoA) + 1-16:0-2-lysophosphatidylcholine
